Mapatumumab (USAN/INN)
KEGG drug D04858

Properties
Formula: C6388H9856N1712O1998S46
Exact mass: 143990.9409
Mol weight: 144079.96
Type: Monoclonal antibody

Efficacy
Antineoplastic, TRAIL receptor 1 antibody

Targets
TNFRSF10A (TRAILR1, CD261)

Pathways of the targets
Cytokine-cytokine receptor interaction (hsa04060)
Apoptosis (hsa04210)

Classification
Target-based classification of drugs > Cytokines and receptors > Cytokine receptors > Tumor necrosis factor receptors > TNFRSF10A (TRAILR1, CD261)

Cross-references
CAS: 658052-09-6
PubChem: 47206633
